MNXR185547: reaction in the MetaNetX namespace

Reaction: beta-D-GlcA-(1->4)-beta-D-GlcA-(1->3)-alpha-D-GalNAc-(1->6)-alpha-D-GalNAc-PP-Und = 2 di-trans,octa-cis-undecaprenyl diphosphate + a polyisoprenyl-wall teichuronic acid (B. subtilis 168)
Not balanced or not checked.

The same reaction in each source database:
- ModelSEED rxn44116: beta-D-GlcA-(1->4)-beta-D-GlcA-(1->3)-alpha-D-GalNAc-(1->6)-alpha-D-GalNAc-diphospho-ditrans,octacis-undecaprenol = 2 H+ + 2 Bactoprenyl diphosphate + CPD-19352
